Category: Sarcoidosis
Organism: Homo sapiens
Source: DisGeNet, disease

Members (8):
ANXA11, BTNL2, HLA-DPB1, HLA-DRB1, IL18, SLC11A1, SOD2, TGFB1